Pathway: Pigment biosynthesis
Organism: Penicillium rubens (strain ATCC 28089 / DSM 1075 / NRRL 1951 / Wisconsin 54-1255) (Penicillium chrysogenum)

Class: Pigment biosynthesis

Member: Nonribosomal peptide synthetase chyA, gene chyA, UniProt B6HLP9, EC 2.3.2.-
  Function: Nonribosomal peptide synthetase; part of the gene cluster that mediates the biosynthesis of the yellow pigment chrysogine (PubMed:29196288). the NRPS chyA mediates the condensation of anthranilic acid and alanine into the intermediate 2-(2-aminopropanamido)benzoic acid (PubMed:29196288). The remainder of the pathway is highly branched yielding at least 13 chrysogine-related compounds (PubMed:29196288). The malonyl transferase chyE converts 2-(2-aminopropanamido)benzoic acid and 2-(2-aminopropanamido)benzamidine into 2-(2-(2-carboxyacetamido)propanamido)benzoic acid and 3-((1-((2-carbamoylphenyl)amino)-1-oxopropan-2-yl)amino)-3-oxopropanoic acid, respectively (PubMed:29196288). ChyD is an amidase, being responsible for the amidation of the carboxylic acid moiety of 2-(2-aminopropanamido)benzoic acid, 2-(2-(2-carboxyacetamido)propanamido)benzoic acid and 2-(2-((4-amino-1-carboxy-4-oxobutyl)amino)propanamido)benzoic acid (PubMed:29196288). ChyC is involved in the same reactions as ChyD, but plays a more minor role in the amidation reactions compared to chyD (PubMed:29196288). The oxidoreductases chyH and chyM are involved in oxidation reactions that form N-pyruvoylanthranilamide from 2-(2-aminopropanamido)benzamidine and (1-((2-carbamoylphenyl)amino)-1-oxopropan-2-yl)glutamine, respectively (PubMed:29196288). N-pyruvoylanthranilamide is further converted via two further branches in the pathway, yielding chrysogine and additional chrysogine-related compounds (PubMed:29196288). Chrysogine is likely formed by a spontaneous ring closure from N-pyruvoylanthranilamide (PubMed:29196288).
  Evidence for the pathway: experimental (PMID:29196288)
Member: Amidase chyE, gene chyD, UniProt B6HLP8, EC 3.-.-.-
  Function: Amidase; part of the gene cluster that mediates the biosynthesis of the yellow pigment chrysogine (PubMed:29196288). the NRPS chyA mediates the condensation of anthranilic acid and alanine into the intermediate 2-(2-aminopropanamido)benzoic acid (PubMed:29196288). The remainder of the pathway is highly branched yielding at least 13 chrysogine-related compounds (PubMed:29196288). The malonyl transferase chyE converts 2-(2-aminopropanamido)benzoic acid and 2-(2-aminopropanamido)benzamidine into 2-(2-(2-carboxyacetamido)propanamido)benzoic acid and 3-((1-((2-carbamoylphenyl)amino)-1-oxopropan-2-yl)amino)-3-oxopropanoic acid, respectively (PubMed:29196288). ChyD is an amidase, being responsible for the amidation of the carboxylic acid moiety of 2-(2-aminopropanamido)benzoic acid, 2-(2-(2-carboxyacetamido)propanamido)benzoic acid and 2-(2-((4-amino-1-carboxy-4-oxobutyl)amino)propanamido)benzoic acid (PubMed:29196288). ChyC is involved in the same reactions as ChyD, but plays a more minor role in the amidation reactions compared to chyD (PubMed:29196288). The oxidoreductases chyH and chyM are involved in oxidation reactions that form N-pyruvoylanthranilamide from 2-(2-aminopropanamido)benzamidine and (1-((2-carbamoylphenyl)amino)-1-oxopropan-2-yl)glutamine, respectively (PubMed:29196288). N-pyruvoylanthranilamide is further converted via two further branches in the pathway, yielding chrysogine and additional chrysogine-related compounds (PubMed:29196288). Chrysogine is likely formed by a spontaneous ring closure from N-pyruvoylanthranilamide (PubMed:29196288).
  Evidence for the pathway: experimental (PMID:29196288)
Member: Glutamine amidotransferase-like protein chyE, gene chyE, UniProt B6HLP3, EC 3.-.-.-
  Function: Glutamine amidotransferase-like protein; part of the gene cluster that mediates the biosynthesis of the yellow pigment chrysogine (PubMed:29196288). the NRPS chyA mediates the condensation of anthranilic acid and alanine into the intermediate 2-(2-aminopropanamido)benzoic acid (PubMed:29196288). The remainder of the pathway is highly branched yielding at least 13 chrysogine-related compounds (PubMed:29196288). The malonyl transferase chyE converts 2-(2-aminopropanamido)benzoic acid and 2-(2-aminopropanamido)benzamidine into 2-(2-(2-carboxyacetamido)propanamido)benzoic acid and 3-((1-((2-carbamoylphenyl)amino)-1-oxopropan-2-yl)amino)-3-oxopropanoic acid, respectively (PubMed:29196288). ChyD is an amidase, being responsible for the amidation of the carboxylic acid moiety of 2-(2-aminopropanamido)benzoic acid, 2-(2-(2-carboxyacetamido)propanamido)benzoic acid and 2-(2-((4-amino-1-carboxy-4-oxobutyl)amino)propanamido)benzoic acid (PubMed:29196288). ChyC is involved in the same reactions as ChyD, but plays a more minor role in the amidation reactions compared to chyD (PubMed:29196288). The oxidoreductases chyH and chyM are involved in oxidation reactions that form N-pyruvoylanthranilamide from 2-(2-aminopropanamido)benzamidine and (1-((2-carbamoylphenyl)amino)-1-oxopropan-2-yl)glutamine, respectively (PubMed:29196288). N-pyruvoylanthranilamide is further converted via two further branches in the pathway, yielding chrysogine and additional chrysogine-related compounds (PubMed:29196288). Chrysogine is likely formed by a spontaneous ring closure from N-pyruvoylanthranilamide (PubMed:29196288).
  Evidence for the pathway: experimental (PMID:29196288)
Member: FAD-linked oxidoreductase chyH, gene chyH, UniProt B6HLP5, EC 1.-.-.-
  Cofactors: FAD
  Function: FAD-linked oxidoreductase; part of the gene cluster that mediates the biosynthesis of the yellow pigment chrysogine (PubMed:29196288). the NRPS chyA mediates the condensation of anthranilic acid and alanine into the intermediate 2-(2-aminopropanamido)benzoic acid (PubMed:29196288). The remainder of the pathway is highly branched yielding at least 13 chrysogine-related compounds (PubMed:29196288). The malonyl transferase chyE converts 2-(2-aminopropanamido)benzoic acid and 2-(2-aminopropanamido)benzamidine into 2-(2-(2-carboxyacetamido)propanamido)benzoic acid and 3-((1-((2-carbamoylphenyl)amino)-1-oxopropan-2-yl)amino)-3-oxopropanoic acid, respectively (PubMed:29196288). ChyD is an amidase, being responsible for the amidation of the carboxylic acid moiety of 2-(2-aminopropanamido)benzoic acid, 2-(2-(2-carboxyacetamido)propanamido)benzoic acid and 2-(2-((4-amino-1-carboxy-4-oxobutyl)amino)propanamido)benzoic acid (PubMed:29196288). ChyC is involved in the same reactions as ChyD, but plays a more minor role in the amidation reactions compared to chyD (PubMed:29196288). The oxidoreductases chyH and chyM are involved in oxidation reactions that form N-pyruvoylanthranilamide from 2-(2-aminopropanamido)benzamidine and (1-((2-carbamoylphenyl)amino)-1-oxopropan-2-yl)glutamine, respectively (PubMed:29196288). N-pyruvoylanthranilamide is further converted via two further branches in the pathway, yielding chrysogine and additional chrysogine-related compounds (PubMed:29196288). Chrysogine is likely formed by a spontaneous ring closure from N-pyruvoylanthranilamide (PubMed:29196288).
  Evidence for the pathway: experimental (PMID:29196288)
Member: Oxidoreductase chyM, gene chyM, UniProt B6HLP7, EC 1.-.-.-
  Function: Oxidoreductase; part of the gene cluster that mediates the biosynthesis of the yellow pigment chrysogine (PubMed:29196288). the NRPS chyA mediates the condensation of anthranilic acid and alanine into the intermediate 2-(2-aminopropanamido)benzoic acid (PubMed:29196288). The remainder of the pathway is highly branched yielding at least 13 chrysogine-related compounds (PubMed:29196288). The malonyl transferase chyE converts 2-(2-aminopropanamido)benzoic acid and 2-(2-aminopropanamido)benzamidine into 2-(2-(2-carboxyacetamido)propanamido)benzoic acid and 3-((1-((2-carbamoylphenyl)amino)-1-oxopropan-2-yl)amino)-3-oxopropanoic acid, respectively (PubMed:29196288). ChyD is an amidase, being responsible for the amidation of the carboxylic acid moiety of 2-(2-aminopropanamido)benzoic acid, 2-(2-(2-carboxyacetamido)propanamido)benzoic acid and 2-(2-((4-amino-1-carboxy-4-oxobutyl)amino)propanamido)benzoic acid (PubMed:29196288). ChyC is involved in the same reactions as ChyD, but plays a more minor role in the amidation reactions compared to chyD (PubMed:29196288). The oxidoreductases chyH and chyM are involved in oxidation reactions that form N-pyruvoylanthranilamide from 2-(2-aminopropanamido)benzamidine and (1-((2-carbamoylphenyl)amino)-1-oxopropan-2-yl)glutamine, respectively (PubMed:29196288). N-pyruvoylanthranilamide is further converted via two further branches in the pathway, yielding chrysogine and additional chrysogine-related compounds (PubMed:29196288). Chrysogine is likely formed by a spontaneous ring closure from N-pyruvoylanthranilamide (PubMed:29196288).
  Evidence for the pathway: experimental (PMID:29196288)
